# hypoxia-inducible factor-proline dioxygenase
EC 1.14.11.29
Class: Oxidoreductases > Acting on paired donors, with incorporation or reduction of molecular oxygen > With 2-oxoglutarate as one donor, and incorporation of one atom of oxygen into each donor
Systematic name: hypoxia-inducible factor-L-proline, 2-oxoglutarate:oxygen oxidoreductase (4-hydroxylating)
Also called: HIF hydroxylase

Reaction
  hypoxia-inducible factor-L-proline + 2-oxoglutarate + O2 = hypoxia-inducible factor-trans-4-hydroxy-L-proline + succinate + CO2

Substrates
  hypoxia-inducible factor-L-proline; 2-oxoglutarate; O2

Products
  hypoxia-inducible factor-trans-4-hydroxy-L-proline; succinate; CO2

Comment
  Contains iron, and requires ascorbate. Specifically hydroxylates a proline residue in HIF-alpha, the alpha subunit of the transcriptional regulator HIF (hypoxia-inducible factor), which targets HIF for proteasomal destruction. The requirement of oxygen for the hydroxylation reaction enables animals to respond to hypoxia.

Orthologs
  hypoxia-inducible factor prolyl hydroxylase (EGLN, HPH, K09592): human EGLN2, EGLN3, EGLN1

History
  EC 1.14.11.29 created 2010

References
  Jaakkola P et al. Targeting of HIF-alpha to the von Hippel-Lindau ubiquitylation complex by O2-regulated prolyl hydroxylation. Science 292:468-72 (2001) PMID:11292861
  Ivan M et al. HIFalpha targeted for VHL-mediated destruction by proline hydroxylation: implications for O2 sensing. Science 292:464-8 (2001) PMID:11292862
  Bruick RK and McKnight SL. A conserved family of prolyl-4-hydroxylases that modify HIF. Science 294:1337-40 (2001) PMID:11598268
  Epstein AC et al. C. elegans EGL-9 and mammalian homologs define a family of dioxygenases that regulate HIF by prolyl hydroxylation. Cell 107:43-54 (2001) PMID:11595184
  Oehme F et al. Overexpression of PH-4, a novel putative proline 4-hydroxylase, modulates activity of hypoxia-inducible transcription factors. Biochem Biophys Res Commun 296:343-9 (2002) PMID:12163023
  McNeill LA et al. The use of dioxygen by HIF prolyl hydroxylase (PHD1). Bioorg Med Chem Lett 12:1547-50 (2002) PMID:12039559
